Increased inflammatory immune responses
Key event 1750, AOP-Wiki

Level of organisation: Tissue
Upstream events: Increased, secretion of proinflammatory mediators
Downstream events: Increase, the risk of acute respiratory failure

Part of:
- Binding of SARS-CoV-2 to ACE2 receptor leading to acute respiratory distress associated mortality (AOP 320, as key event)
- SARS-CoV-2 spike protein binding to ACE2 receptors expressed on pericytes leads to endothelial cell dysfunction, microvascular injury and myocardial infarction. (AOP 426, as key event)